MNXR150427: chain-elongation cycle

Reaction: Amino acid (MNXM735845) = Homoamino acid (MNXM7436)
Not balanced or not checked.
Compounds:
- Amino acid (MNXM735845; keggC:C00045), C2H4NO2*, charge 0, SMILES [*]C(N)C(=O)O
- Homoamino acid (MNXM7436; chebi:80997), C3H6NO2*, charge 0, SMILES [*]CC(N)C(=O)O

The same reaction in each source database:
- KEGG R08792 (chain-elongation cycle): Amino acid <=> Homoamino acid
